Organism: Salmonella typhimurium LT2
Source: RegPrecise 3
Regulator type: Transcription factor
Regulation mode: activator
Size: 2 genes in 1 operons
Method: comparative genomics reconstruction; positions are relative to the first gene's start codon

Regulated operons:
- fucA-fucO. Sites: ATGCCCGAATTAAATTATTGCCACGAAAACGGGCAG at -293 (score 7.1); TTGCCCGTTTTAAAAAATATTATTAAGAGCGGGCAT at -237 (score 6.2). Genes: fucA (STM2974): L-fuculose phosphate aldolase (EC 4.1.2.17); fucO (STM2973): Lactaldehyde reductase (EC 1.1.1.77).

Regulon: FucR regulon
Biological process: Fucose utilization
Effector: L-fuculose-1-phosphate
Regulator family: DeoR
Regulator locus tag: STM2979
Regulog: FucR - Enterobacteriales
